Organism: Persephonella marina (strain DSM 14350 / EX-H1)

Sub-pathway: pimeloyl-CoA from pimelate
Step 1 of 1: 6-carboxyhexanoate--CoA ligase, gene bioW (PERMA_1854), UniProt C0QSH0, EC 6.2.1.14
  heptanedioate + ATP + CoA = 6-carboxyhexanoyl-CoA + AMP + diphosphate [RHEA:14781]
  Cofactors: Mg(2+)
  Function: Catalyzes the transformation of pimelate into pimeloyl-CoA with concomitant hydrolysis of ATP to AMP.
  Evidence for the pathway: by sequence model

Pathway: pimeloyl-CoA biosynthesis (metabolic intermediate metabolism) in Persephonella marina (strain DSM 14350 / EX-H1).
